MNXR201535: reaction in the MetaNetX namespace

Reaction: androst-5-ene-diol 3-sulfate [side 1] + 2 Na(+) [side 1] = androst-5-ene-diol 3-sulfate [side 2] + 2 Na(+) [side 2]
Mass and charge balanced. Transport between compartments.

The same reaction in each source database:
- Rhea 71099: androst-5-ene-diol 3-sulfate(out) + 2 Na(+)(out) = androst-5-ene-diol 3-sulfate(in) + 2 Na(+)(in)
